Reaction: NAD+ + H2O + 2-Hydroxy-5-methyl-cis,cis-muconic semialdehyde <-> NADH + H+ + 2-Hydroxy-5-methyl-cis,cis-muconate (SABIO-RK)
Pathways: Degradation of aromatic compounds; Metabolic pathways; Microbial metabolism in diverse environments; Toluene degradation; Xylene degradation
KEGG Reaction: R05353